Ankrah2021 - Genome scale metabolic model of Drosophila gut microbe Acetobacter fabarum (BioModels MODEL2002040002): Heme Biosynthesis
Organism: Acetobacter fabarum
4 reactions and 5 genes.

1. Glutamyl-tRNA synthetase (GLUTRS), EC 6.1.1.17
   ATP + L-Glutamate + tRNA (Glu) => AMP + L-Glutamyl-tRNA(Glu) + Diphosphate  (cytoplasm)
   Genes: HK20_10265

2. Protoporphyrinogen oxidase (anaerobic) (PPPGO3), EC 1.3.3.4
   3 Fumarate + Protoporphyrinogen IX => Protoporphyrin + 3 Succinate  (cytoplasm)
   Genes: HK20_04320 or HK20_05420

3. Ferrochelatase (FCLT), EC 4.99.1.1
   Fe2+ + Protoporphyrin => 2 H+ + Protoheme  (cytoplasm)
   Genes: HK20_08210

4. Heme O synthase (HEMEOS), EC 2.5.1.-
   Farnesyl diphosphate + H2O + Protoheme => Heme O + Diphosphate  (cytoplasm)
   Genes: HK20_11465

Genes: HK20_10265, HK20_04320, HK20_05420, HK20_08210, HK20_11465